Reaction: H+ + NADPH + 2-Oxopentanoate <-> NADP+ + D-2-Hydroxyvalerate (SABIO-RK)
MetaNetX Reaction: MNXR133854

Enterococcus faecium: With NAD(+) or NADP(+) as acceptor (EC 1.1.1), vanH (Q05709). Source: Molecular basis for vancomycin resistance in Enterococcus faecium BM4147: biosynthesis of a depsipeptide peptidoglycan precursor by vancomycin resistance proteins VanH and VanA (PMID 1931965).
  NADPH + H+ + 2-Oxopentanoate => D-2-Hydroxyvalerate + NADP+; rate law Michaelis-Menten; recombinant; pH 5.6; kcat 35 s^-1, Km(2-Oxopentanoate) 0.04 M, concentration(2-Oxopentanoate) 0.008 to 0.08 M, kcat/Km(2-Oxopentanoate) 880 M^-1 s^-1
Escherichia coli: ketol-acid reductoisomerase (EC 1.1.1.86), ilvC (P05793). Source: Probing the mechanism of the bifunctional enzyme ketol-acid reductoisomerase by site-directed mutagenesis of the active site (PMID 15654896).
  2-Oxopentanoate + NADPH + H+ => NADP+ + D-2-Hydroxyvalerate; cofactor Mg2+; rate law Michaelis-Menten; recombinant; pH 8, 37 °C; concentration(NADPH) 0.00022 M, Km(2-Oxopentanoate) 0.00315 ± 0.0003 M, concentration(Mg2+) 0.01 M, kcat 0.05 ± 0.002 s^-1, kcat/Km(2-Oxopentanoate) 16 ± 1 M^-1 s^-1, Vmax 8.334e-07 ± 3.333e-08 katal g^-1